MNXR170297: all-trans-pentaprenyl-diphosphate diphosphate-lyase (beta-geranylfarnesene-forming)

Reaction: diphosphate (MNXM11) + beta-geranylfarnesene (MNXM745456) = (2E,6E,10E,14E)-geranylfarnesyl diphosphate (MNXM732668)
Mass and charge balanced.
Compounds:
- diphosphate (MNXM11; chebi:33019), HO7P2, charge -3, SMILES [H]OP(=O)([O-])OP(=O)([O-])[O-]
- beta-geranylfarnesene (MNXM745456; chebi:138226), C25H40, charge 0, SMILES C=CC(=C)CC/C=C(\C)CC/C=C(\C)CC/C=C(\C)CCC=C(C)C
- (2E,6E,10E,14E)-geranylfarnesyl diphosphate (MNXM732668; chebi:57907), C25H41O7P2, charge -3, SMILES CC(C)=CCC/C(C)=C/CC/C(C)=C/CC/C(C)=C/CC/C(C)=C/COP(=O)([O-])OP(=O)([O-])[O-]
EC numbers: 4.2.3.188 (beta-geranylfarnesene synthase)

The same reaction in each source database:
- KEGG R11853 (all-trans-pentaprenyl-diphosphate diphosphate-lyase (beta-geranylfarnesene-forming)): all-trans-Pentaprenyl diphosphate <=> beta-Geranylfarnesene + Diphosphate
- MetaCyc RXN-18978: all-trans-pentaprenyl diphosphate => beta-geranylfarnesene + diphosphate
- Rhea 54500: (2E,6E,10E,14E)-geranylfarnesyl diphosphate = beta-geranylfarnesene + diphosphate
- ModelSEED rxn41781: pendp = PPi + H+ + beta-geranylfarnesene
